Ku70/Ku86/Werner complex

Organism: Homo sapiens

Subunits:
Werner syndrome ATP-dependent helicase (WRN, UniProt Q14191), EC 3.6.4.12; 3.1.-.-. Multifunctional enzyme that has both magnesium and ATP-dependent DNA-helicase activity and 3'->5' exonuclease activity towards double-stranded DNA with a 5'-overhang. Has no nuclease activity towards single-stranded DNA or blunt-ended double-stranded DNA. Binds preferentially to DNA substrates containing alternate secondary structures, such as replication forks and Holliday junctions. May play an important role in the dissociation of joint DNA molecules that can arise as products of homologous recombination, at stalled replication forks or during DNA repair. Alleviates stalling of DNA polymerases at the site of DNA lesions. Important for genomic integrity. Plays a role in the formation of DNA replication focal centers; stably associates with foci elements generating binding sites for RP-A (By similarity).
X-ray repair cross-complementing protein 5 (XRCC5, UniProt P13010), EC 3.6.4.-. Single-stranded DNA-dependent ATP-dependent helicase. Has a role in chromosome translocation. The DNA helicase II complex binds preferentially to fork-like ends of double-stranded DNA in a cell cycle-dependent manner. It works in the 3'-5' direction. Binding to DNA may be mediated by XRCC6. Involved in DNA non-homologous end joining (NHEJ) required for double-strand break repair and V(D)J recombination. The XRCC5/6 dimer acts as regulatory subunit of the DNA-dependent protein kinase complex DNA-PK by increasing the affinity of the catalytic subunit PRKDC to DNA by 100-fold. The XRCC5/6 dimer is probably involved in stabilizing broken DNA ends and bringing them together. The assembly of the DNA-PK complex to DNA ends is required for the NHEJ ligation step. In association with NAA15, the XRCC5/6 dimer binds to the osteocalcin promoter and activates osteocalcin expression. The XRCC5/6 dimer probably also acts as a 5'-deoxyribose-5-phosphate lyase (5'-dRP lyase), by catalyzing the beta-elimination of the 5' deoxyribose-5-phosphate at an abasic site near double-strand breaks. XRCC5 probably acts as the catalytic subunit of 5'-dRP activity, and allows to 'clean' the termini of abasic sites, a class of nucleotide damage commonly associated with strand breaks, before such broken ends can be joined. The XRCC5/6 dimer together with APEX1 acts as a negative regulator of transcription.
X-ray repair cross-complementing protein 6 (XRCC6, UniProt P12956), EC 3.6.4.-; 4.2.99.-. Single-stranded DNA-dependent ATP-dependent helicase. Has a role in chromosome translocation. The DNA helicase II complex binds preferentially to fork-like ends of double-stranded DNA in a cell cycle-dependent manner. It works in the 3'-5' direction. Binding to DNA may be mediated by XRCC6. Involved in DNA non-homologous end joining (NHEJ) required for double-strand break repair and V(D)J recombination. The XRCC5/6 dimer acts as regulatory subunit of the DNA-dependent protein kinase complex DNA-PK by increasing the affinity of the catalytic subunit PRKDC to DNA by 100-fold. The XRCC5/6 dimer is probably involved in stabilizing broken DNA ends and bringing them together. The assembly of the DNA-PK complex to DNA ends is required for the NHEJ ligation step. Required for osteocalcin gene expression. Probably also acts as a 5'-deoxyribose-5-phosphate lyase (5'-dRP lyase), by catalyzing the beta-elimination of the 5' deoxyribose-5-phosphate at an abasic site near double-strand breaks. 5'-dRP lyase activity allows to 'clean' the termini of abasic sites, a class of nucleotide damage commonly associated with strand breaks, before such broken ends can be joined. The XRCC5/6 dimer together with APEX1 acts as a negative regulator of transcription.